LYS9 (SGD:S000005333)
GO-CAM causal activity model. Organism: Saccharomyces cerevisiae S288C.

Annotated activities:
- LYS9 acts in L-lysine biosynthetic process [mutant phenotype: PMID 6429126]
- LYS9 has saccharopine dehydrogenase (NADP+, L-glutamate-forming) activity [direct assay: PMID 18416559]
Other statements:
- LYS9 (located in cell periphery) [high throughput direct assay: PMID 26928762]
- LYS9 (located in cytoplasm) [high throughput direct assay: PMID 11914276]